Cytochrome-bd-red (cpd18076) in ModelSEED biochemistry

formula C42H42FeN8O8R4S2, charge -2

Formed in:
- Ubiquinol-8 [inside] + Cytochrome-bd-ox [inside] <=> 2 H+ [outside] + Ubiquinone-8 [inside] + Cytochrome-bd-red [inside] (rxn14418)
- Menaquinol 8 [inside] + Cytochrome-bd-ox [inside] <=> 2 H+ [outside] + Menaquinone 8 [inside] + Cytochrome-bd-red [inside] (rxn14420)
Consumed in:
- 0.5 O2 [inside] + 4 H+ [inside] + Cytochrome-bd-red [inside] <=> H2O [inside] + 2 H+ [outside] + Cytochrome-bd-ox [inside] (rxn14419)